ORM2 (SGD:S000004342)
GO-CAM causal activity model. Organism: Saccharomyces cerevisiae S288C.

Annotated activities:
- ORM2 acts causally upstream of or within intracellular sphingolipid homeostasis [mutant phenotype: PMID 31368600]
- ORM2 acts in intracellular triglyceride homeostasis [genetic interaction, mutant phenotype: PMID 42121915]
- ORM2 acts in negative regulation of sphingolipid biosynthetic process [genetic interaction, mutant phenotype: PMID 20182505]
- ORM2 has no recorded molecular function [no data found: GO_REF:0000015]
- ORM2 acts in response to unfolded protein [mutant phenotype: PMID 12093374]
Other statements:
- ORM2 (located in endoplasmic reticulum) [direct assay: PMID 20182505]
- ORM2 (located in endoplasmic reticulum) [high throughput direct assay: PMID 14562095]
- ORM2 (part of serine palmitoyltransferase complex) [direct assay: PMID 20182505]